gamma-butyrobetaine dioxygenase
KEGG ortholog K00471
Symbol: BBOX1
EC: 1.14.11.1

## Reactions catalysed
  4-Trimethylammoniobutanoate + 2-Oxoglutarate + Oxygen <=> Carnitine + Succinate + CO2 (R02397)

## Pathways
  Lysine degradation (map00310)
  Metabolic pathways (map01100)

## Functional classification
  Enzymes > 1. Oxidoreductases > 1.14  Acting on paired donors, with incorporation or reduction of molecular oxygen > 1.14.11  With 2-oxoglutarate as one donor, and incorporation of one atom of oxygen into each donor > 1.14.11.1  gamma-butyrobetaine dioxygenase

## Genes in model organisms
  Homo sapiens (human): BBOX1
  Mus musculus (house mouse): Bbox1
  Drosophila melanogaster (fruit fly): CG10814, Tmlh, CG5321
  Caenorhabditis elegans (nematode): gbh-1, gbh-2
  Rattus norvegicus (rat): Bbox1
  Danio rerio (zebrafish): bbox1

## Cross-references
  GO: 0008336

## References
  Vaz FM et al. Carnitine biosynthesis: identification of the cDNA encoding human gamma-butyrobetaine hydroxylase. Biochem Biophys Res Commun 250:506-10 (1998) PMID:9753662
